N1a-N1b:*-C1c:C8y-C8y
KEGG reaction class RC00444 (atom-type changes at the reaction centre, the different atoms and the matched atoms)

Substrate-product pairs:
  AMP / N6-(1,2-Dicarboxyethyl)-AMP
  Atrazine / Deisopropylatrazine
  Deethylatrazine / Deisopropyldeethylatrazine
  N6-Succino-2-amino-2'-deoxyadenylate / dZMP
  N6-(1,2-Dicarboxyethyl)-7-cyano-7-deazaadenosine-5'-monophosphate / 7-Cyano-7-deazaadenosine-5'-monophosphate

Reactions:
  N6-(1,2-Dicarboxyethyl)-AMP <=> Fumarate + AMP (R01083)
  2 Atrazine + Oxygen <=> 2 Deisopropylatrazine + 2 Acetone (R05564)
  2 Deethylatrazine + Oxygen <=> 2 Deisopropyldeethylatrazine + 2 Acetone (R05568)
  N6-Succino-2-amino-2'-deoxyadenylate <=> dZMP + Fumarate (R12851)
  N6-(1,2-Dicarboxyethyl)-7-cyano-7-deazaadenosine-5'-monophosphate <=> 7-Cyano-7-deazaadenosine-5'-monophosphate + Fumarate (R13812)

Pathways:
  Purine metabolism (rn00230)
  Atrazine degradation (rn00791)
  Biosynthesis of various antibiotics (rn00998)
  Metabolic pathways (rn01100)
  Microbial metabolism in diverse environments (rn01120)
  Nucleotide metabolism (rn01232)
  Biosynthesis of cofactors (rn01240)

Orthologs:
  adenylosuccinate lyase [EC:4.3.2.2] (K01756)
  N6-(1,2-dicarboxyethyl)-7-cyano-7-deaza-AMP lyase [EC:4.3.2.-] (K29337)
